Curated chemical-gene interactions, Comparative Toxicogenomics Database
Organism: Homo sapiens

Interactions in context:
- the compound inhibits the reaction [Excitatory Amino Acid Agonists results in increased expression of COL1A1 mRNA] (PMID 28987794)
- the compound inhibits the reaction [Excitatory Amino Acid Agonists results in increased phosphorylation of MAPK1 protein] (PMID 28987794)
- the compound inhibits the reaction [Excitatory Amino Acid Agonists results in increased phosphorylation of MAPK3 protein] (PMID 28987794)

Effects on cell and tissue processes:
- the compound inhibits the reaction [Excitatory Amino Acid Agonists results in increased positive regulation of cell population proliferation], in Fetus, Lung, Fibroblasts, Cell Line (PMID 28987794)
- the compound inhibits the reaction [Excitatory Amino Acid Agonists results in increased positive regulation of collagen biosynthetic process], in Fetus, Lung, Fibroblasts, Cell Line (PMID 28987794)

Compound: Excitatory Amino Acid Antagonists (MeSH D018691)
